Pathway figure: Hedgehog signaling sensitizes Glioma stem cells to endogenous nano-irradiation
Paper: Hedgehog signaling sensitizes Glioma stem cells to endogenous nano-irradiation. Agnieszka Morgenroth, et al. Oncotarget. 2014 Jul;5(14):5483-5493. PMC4170618, F6

Caption: Glioma stem cells are activated by HH signaling pathway to enter mitosis. The proliferating glioma stem cells incorporate the radiolabelled thymidine analogue [I-125]ITdU into the DNA via the salvage pathway. This effect is further enhanced by simultaneous FdUrd mediated inhibition of the de novo pathway of thymidine synthesis.
